coenzyme ferredoxin 420-1 (cpd15865) in ModelSEED biochemistry

formula C24H26N4O15P, charge -3, mass 641.0

BiGG f420_1

Formed in:
- L-Glutamate + GTP + coenzyme ferredoxin 420-0 <=> Phosphate + GDP + H+ + coenzyme ferredoxin 420-1 (rxn10525)
Consumed in:
- L-Glutamate + GTP + coenzyme ferredoxin 420-1 <=> Phosphate + GDP + H+ + coenzyme ferredoxin 420-2 (oxidized) (rxn10526)